peptidoglycan recycling II

Organisms with evidence: Escherichia coli str. K-12 substr. MG1655, Pseudomonas aeruginosa PAO1, Pseudomonas putida KT2440
Source: MetaCyc
The source copy stores no step order; order and directions below are inferred from shared metabolites.

Identifier: PWY-7883
Synonyms: peptidoglycan recycling II,1,6-anhydro-N-acetylmuramic acid recycling II; cell wall recycling II; anhydromuropeptides recycling II
Pathway class: Anhydromuropeptide Recycling
Expected taxonomic range: Bacteria
Key reactions: N-acetyl-beta-muramate 6-phosphate phosphatase; N-acetyl-D-muramate 1-kinase; N-acetyl-alpha-D-muramate 1-phosphate uridylyltransferase

Reaction steps:
1. a mature peptidoglycan(n) (meso-DAP containing) => GlcNAc-1,6-anhMurNAc-L-Ala-γ-D-Glu-DAP-D-Ala + a mature peptidoglycan(n) (meso-DAP containing) (EC 4.2.2.f; RXN-17391)
   enzyme: peptidoglycan lytic exotransglycosylase [Escherichia coli], encoded by slt (b4392); located in cell wall (sensu Gram-negative Bacteria), periplasm (sensu Gram-negative Bacteria), membrane
   enzyme: peptidoglycan lytic exotransglycosylase [Escherichia coli], encoded by mltD (b0211); located in outer membrane (sensu Gram-negative Bacteria), inner membrane (sensu Gram-negative Bacteria)
   enzyme: peptidoglycan lytic exotransglycosylase [Escherichia coli], encoded by mltC (b2963), mltF (b2558); located in periplasm (sensu Gram-negative Bacteria), outer membrane (sensu Gram-negative Bacteria)
   enzyme: peptidoglycan lytic exotransglycosylase [Escherichia coli], encoded by mltA (b2813); located in inner membrane (sensu Gram-negative Bacteria), outer membrane (sensu Gram-negative Bacteria), periplasm (sensu Gram-negative Bacteria)
   enzyme: peptidoglycan lytic exotransglycosylase [Escherichia coli], encoded by emtA (b1193); located in outer membrane (sensu Gram-negative Bacteria)
   enzyme: peptidoglycan lytic exotransglycosylase [Escherichia coli], encoded by mltB (b2701); located in outer membrane (sensu Gram-negative Bacteria), periplasm (sensu Gram-negative Bacteria)
2. H+ [out] + GlcNAc-1,6-anhMurNAc-L-Ala-γ-D-Glu-DAP-D-Ala [out] <=> H+ + GlcNAc-1,6-anhMurNAc-L-Ala-γ-D-Glu-DAP-D-Ala (TRANS-RXN0-226)
   enzyme: muropeptide:proton symport, gene not recorded
3. GlcNAc-1,6-anhMurNAc-L-Ala-γ-D-Glu-DAP-D-Ala + H2O => N-acetyl-β-D-glucosamine-1,6-anhydro-N-acetyl-β-D-muramate + L-alanyl-γ-D-glutamyl-meso-2,6-diaminopimeloyl-D-alanine (EC 3.5.1.28; RXN0-5225)
   enzyme: 1,6-anhydro-N-acetylmuramoyl-L-alanine amidase [Escherichia coli], encoded by ampD (b0110); located in cytosol
   enzyme: N-acetylmuramoyl-L-alanine amidase [Pseudomonas aeruginosa], encoded by ampD (G3XCW9)
   enzyme: anhydro-N-acetylmuramoyl-L-alanine amidase [Escherichia coli], encoded by amiD (b0867); cofactors: Zn2+; located in outer membrane (sensu Gram-negative Bacteria)
   follows step 1
4. N-acetyl-β-D-glucosamine-1,6-anhydro-N-acetyl-β-D-muramate + H2O => N-acetyl-D-glucosamine + 1,6-anhydro-N-acetyl-β-muramate (EC 3.2.1.52; RXN0-5226)
   enzyme: β-N-acetylhexosaminidase [Pseudomonas aeruginosa], encoded by nagZ (PA3005)
   enzyme: glcNAc-1,6-anhMurNAcaminidase [Escherichia coli], encoded by nagZ (b1107); located in cytosol
5. 1,6-anhydro-N-acetyl-β-muramate + ATP + H2O => H+ + N-acetyl-D-muramate 6-phosphate + ADP (EC 2.7.1.170; RXN0-4621)
   enzyme: anhydro-N-acetylmuramic acid kinase [Escherichia coli], encoded by anmK (b1640); cofactors: Mg2+; inhibited by ADP
   enzyme: anhydro-N-acetylmuramic acid kinase [Pseudomonas aeruginosa], encoded by anmK (PA0666); cofactors: Mg2+
6. N-acetyl-D-muramate 6-phosphate + H2O => N-acetyl-D-muramate + phosphate (EC 3.1.3.105; RXN-18659)
   enzyme: N-acetyl-β-muramate 6-phosphate phosphatase [Pseudomonas putida], encoded by mupP (PP_1764); cofactors: Mg2+
7. N-acetyl-D-muramate + ATP => N-acetyl-α-D-muramate 1-phosphate + ADP + H+ (EC 2.7.1.221; RXN-18660)
   enzyme: N-acetyl-D-muramate 1-kinase [Pseudomonas putida], encoded by amgK (PP_0405)
8. UDP + N-acetyl-α-D-muramate 1-phosphate + H+ => UDP-N-acetyl-α-D-muramate + phosphate (EC 2.7.7.99; RXN-18661)
   enzyme: N-acetyl-α-D-muramate 1-phosphate uridylyltransferase [Pseudomonas putida], encoded by murU (PP_0406)
9. L-alanyl-γ-D-glutamyl-meso-2,6-diaminopimeloyl-D-alanine + H2O => L-alanyl-γ-D-glutamyl-meso-diaminopimelate + D-alanine (EC 3.4.17.13; RXN0-5227)
   enzyme: peptidoglycan LD-carboxypeptidase [Escherichia coli], encoded by mepS (b2175); located in outer membrane (sensu Gram-negative Bacteria)
   enzyme: muramoyltetrapeptide carboxypeptidase [Pseudomonas aeruginosa], encoded by idcA (PA5198)
   enzyme: L,D-carboxypeptidase [Escherichia coli], encoded by ldcA (b1192); located in cytosol
   follows step 3
10. UDP-N-acetyl-α-D-muramate + L-alanyl-γ-D-glutamyl-meso-diaminopimelate + ATP => H+ + UDP-N-acetyl-α-D-muramoyl-L-alanyl-γ-D-glutamyl-meso-2,6-diaminopimelate + ADP + phosphate (EC 6.3.2.45; RXN0-2361)
   enzyme: UDP-N-acetylmuramate--L-alanyl-gamma-D-glutamyl-meso-2,6-diaminoheptandioate ligase [Pseudomonas aeruginosa], encoded by mpl (Q9HX07)
   enzyme: UDP-N-acetylmuramate:L-alanyl-γ-D-glutamyl-meso-diaminopimelate ligase [Escherichia coli], encoded by mpl (b4233); cofactors: Mg2+; located in cytosol, extracellular space
   follows step 8

Genes (18): slt, mltD, mltC, mltA, emtA, mltB, mltF, ampD, amiD, nagZ, anmK, mupP, amgK, murU, mepS, idcA, ldcA, mpl
